Drug: Dextromoramide tartrate
KEGG drug D07808
Also called: Palfium (TN)

[Properties]
- Formula: C25H32N2O2. C4H6O6
- Exact mass: 542.2628
- Mol weight: 542.62

[Efficacy]
- Analgesic

[Class]
- Analgesic
- DG01984  Opioid analgesics

[Classification]
- Anatomical Therapeutic Chemical (ATC) classification > N NERVOUS SYSTEM > N02 ANALGESICS > N02A OPIOIDS > N02AC Diphenylpropylamine derivatives > N02AC01 Dextromoramide
- Drug groups > Analgesic > DG01984  Opioid analgesics > DG00817  Dextromoramide

[Comment]
- Diphenylpropylamine derivative
- ATC code: N02AC01
- Chemical structure group: DG00817

[Cross-references]
- CAS: 2922-44-3
- PubChem: 96024505
- LigandBox: D07808
- NIKKAJI: J281.215K
